ModelSEED model template for human. Each reaction is followed by the functional roles that bring it into a model.

H2O + 2 NAD + UDP-glucose <=> 2 NADH + 3 H+ + UDPglucuronate (rxn00211; conditional)
  requires: UDP-glucose dehydrogenase (EC 1.1.1.22) OR UDP-glucose 6-dehydrogenase (EC 1.1.1.22)
UDPglucuronate + ROH <=> UDP + H+ + Glucuronide (rxn14014; conditional)
H2O + Glucuronide <=> Alcohol + Glucuronate (rxn06005; conditional)
ATP + Glucuronate <=> ADP + H+ + 1-Phospho-alpha-D-glucuronate (rxn01076; conditional)
UTP + H+ + 1-Phospho-alpha-D-glucuronate <=> PPi + UDPglucuronate (rxn01005; conditional)
UTP + H+ + Glucose-1-phosphate <=> PPi + UDP-glucose (rxn00213; conditional)
  requires: UTP--glucose-1-phosphate uridylyltransferase (EC 2.7.7.9)
NADP + Xylitol <=> NADPH + H+ + Xylose (rxn01043; conditional)
  requires: aldehyde reductase (EC 1.1.1.21)
NAD + Xylose <=> NADH + H+ + D-Xylonolactone (rxn01041; conditional)
  requires: D-xylose 1-dehydrogenase (EC 1.1.1.175) OR aldose 1-dehydrogenase (EC 1.1.1.121)
H2O + D-Xylonolactone => H+ + D-Xylonate (rxn01751; conditional)
  requires: Xylonolactonase (EC 3.1.1.68)
D-Xylonate => H2O + 2-Dehydro-3-deoxy-D-pentonate (rxn01753; conditional)
  requires: Xylonate dehydratase (EC 4.2.1.82) OR xylonate dehydratase (EC 4.2.1.82)
2-Dehydro-3-deoxy-D-pentonate <=> Pyruvate + Glycolaldehyde (rxn01306; conditional)
  requires: 2-dehydro-3-deoxy-D-pentonate aldolase (EC 4.1.2.28)
L-Xylulose 1-phosphate <=> Glycerone-phosphate + Glycolaldehyde (rxn01308; conditional)
NADP + Gulonate <=> NADPH + H+ + Glucuronate (rxn01079; conditional)
  requires: glucuronate reductase (EC 1.1.1.19)
Glucuronate <=> D-Fructuronate (rxn01080; conditional)
  requires: Uronate isomerase (EC 5.3.1.12)
NAD + D-Mannonate <=> NADH + H+ + D-Fructuronate (rxn01775; conditional)
  requires: D-mannonate oxidoreductase (EC 1.1.1.57) OR fructuronate reductase (EC 1.1.1.57)
beta-D-Glucuronic acid <=> D-Fructuronate (rxn15213; gapfilling)
NAD + Ribitol 5-phosphate <=> NADH + H+ + D-Ribulose5-phosphate (rxn01112; conditional)
  requires: ribitol-5-phosphate 2-dehydrogenase (EC 1.1.1.137)
D-Ribulose5-phosphate <=> D-Xylulose5-phosphate (rxn01116; conditional)
  requires: Ribulose-phosphate 3-epimerase (EC 5.1.3.1)
ATP + D-Lyxulose <=> ADP + H+ + D-Xylulose5-phosphate (rxn01199; conditional)
  requires: Xylulose kinase (EC 2.7.1.17)
L-ribulose-5-phosphate <=> D-Xylulose5-phosphate (rxn04082; conditional)
  requires: L-ribulose-5-phosphate 4-epimerase (EC 5.1.3.4)
NADP + Ribitol 5-phosphate <=> NADPH + H+ + D-Ribulose5-phosphate (rxn01113; conditional)
  requires: ribitol-5-phosphate 2-dehydrogenase (EC 1.1.1.137)
ATP + D-Ribulose <=> ADP + H+ + D-Ribulose5-phosphate (rxn01114; conditional)
  requires: Ribulokinase (EC 2.7.1.16) OR D-ribulokinase (EC 2.7.1.47)
ATP + alpha-D-Ribulose => ADP + H+ + D-Ribulose5-phosphate (rxn15219; gapfilling)
D-Altronate => H2O + 2-keto-3-deoxygluconate (rxn01122; conditional)
  requires: Altronate hydrolase (EC 4.2.1.7)
NAD + 2-keto-3-deoxygluconate <=> NADH + H+ + 2,5-Diketo-3-deoxy-D-gluconate (rxn01124; conditional)
  requires: 2-deoxy-D-gluconate 3-dehydrogenase (EC 1.1.1.125) OR 2-dehydro-3-deoxy-D-gluconate 5-dehydrogenase (EC 1.1.1.127)
5-Dehydro-4-deoxy-D-glucuronate <=> 2,5-Diketo-3-deoxy-D-gluconate (rxn03043; conditional)
NAD + L-Lyxitol <=> NADH + H+ + L-Arabinose (rxn01290; conditional)
  requires: aldehyde reductase (EC 1.1.1.21)
L-Arabinose <=> L-Ribulose (rxn01292; conditional)
  requires: L-arabinose isomerase (EC 5.3.1.4)
ATP + L-Ribulose <=> ADP + H+ + L-ribulose-5-phosphate (rxn01763; conditional)
  requires: Ribulokinase (EC 2.7.1.16)
L-ribulose-5-phosphate <=> L-Xylulose 5-phosphate (rxn02321; conditional)
  requires: L-ribulose-5-phosphate 3-epimerase UlaE (EC 5.1.3.22) (L-ascorbate utilization protein E)
ATP + L-Lyxulose <=> ADP + H+ + L-Xylulose 5-phosphate (rxn01389; conditional)
  requires: L-xylulokinase (EC 2.7.1.53)
NADP + L-Lyxitol <=> NADPH + H+ + L-Arabinose (rxn01291; conditional)
  requires: oxidoreductase of aldo/keto reductase family, subgroup 1 OR aldehyde reductase (EC 1.1.1.21)
2 Cytochrome c3+ + Ribitol <=> 2 Cytochrome c2+ + D-Ribulose (rxn01382; conditional)
  requires: mannitol dehydrogenase (cytochrome) (EC 1.1.2.2)
NAD + Ribitol <=> NADH + H+ + D-Ribulose (rxn01383; conditional)
  requires: Ribitol 2-dehydrogenase (EC 1.1.1.56) OR ribitol 2-dehydrogenase (EC 1.1.1.56)
NAD + D-Lyxitol <=> NADH + H+ + D-Ribulose (rxn04932; conditional)
  requires: D-arabinitol 2-dehydrogenase (EC 1.1.1.250)
NADP + D-Lyxitol <=> NADPH + H+ + D-Ribulose (rxn04942; conditional)
  requires: D-arabinitol dehydrogenase (NADP+) (EC 1.1.1.287)
NAD + Xylitol <=> NADH + H+ + D-Lyxulose (rxn01385; conditional)
  requires: Xylitol dehydrogenase (EC 1.1.1.9) OR D-xylulose reductase (EC 1.1.1.9)
D-Lyxulose <=> D-Lyxose (rxn01386; conditional)
  requires: D-lyxose ketol-isomerase (EC 5.3.1.15)
NAD + L-Lyxitol <=> NADH + H+ + L-Lyxulose (rxn01391; conditional)
  requires: L-arabinitol 4-dehydrogenase (EC 1.1.1.12)
ATP + L-Lyxulose <=> ADP + H+ + L-Xylulose 1-phosphate (rxn01390; conditional)
  requires: Rhamnulokinase (EC 2.7.1.5)
NADP + Xylitol <=> NADPH + H+ + L-Lyxulose (rxn01392; conditional)
  requires: L-xylulose reductase (EC 1.1.1.10)
L-Lyxulose <=> L-Lyxose (rxn01394; conditional)
NAD + L-Lyxitol <=> NADH + H+ + L-Ribulose (rxn01764; conditional)
  requires: L-arabinitol 2-dehydrogenase (EC 1.1.1.13)
beta-L-Arabinose <=> L-Ribulose (rxn15244; gapfilling)
alpha-L-Arabinose <=> L-Ribulose (rxn15245; gapfilling)
NAD + Gulonate <=> NADH + H+ + 3-Dehydro-L-gulonate (rxn01913; conditional)
  requires: L-gulonate 3-dehydrogenase (EC 1.1.1.45)
H+ + 3-Dehydro-L-gulonate <=> CO2 + L-Lyxulose (rxn01393; conditional)
NAD + Xylitol <=> NADH + H+ + L-Lyxulose (rxn04064; conditional)
  requires: D-iditol 2-dehydrogenase (EC 1.1.1.15)
CTP + H+ + Ribitol 5-phosphate <=> PPi + CDP-ribitol (rxn02089; conditional)
4-(4-Deoxy-alpha-D-gluc-4-enuronosyl)-D-galacturonate <=> 2 5-Dehydro-4-deoxy-D-glucuronate (rxn03042; conditional)
  requires: oligogalacturonide lyase (EC 4.2.2.6)
NAD + D-Lyxitol <=> NADH + H+ + D-Lyxulose (rxn03883; conditional)
  requires: D-arabinitol 4-dehydrogenase (EC 1.1.1.11)
D-Lyxulose <=> alpha-D-Lyxose (rxn15277; gapfilling)
D-Mannonate => H2O + 2-keto-3-deoxygluconate (rxn03885; conditional)
  requires: Mannonate dehydratase (EC 4.2.1.8)
NADP + D-Lyxitol <=> NADPH + H+ + D-Lyxulose (rxn04941; conditional)
  requires: D-arabinitol dehydrogenase (NADP+) (EC 1.1.1.287)
Xylose <=> D-Lyxulose (rxn01044; conditional)
  requires: Xylose isomerase (EC 5.3.1.5)
alpha-D-Xylose <=> D-Lyxulose (rxn15191; gapfilling)
beta-D-Xylose <=> D-Lyxulose (rxn15192; gapfilling)
H2O + Digalacturonate <=> 2 D-Galacturonate (rxn05122; conditional)
NADH + H+ + D-Galacturonate <=> NAD + L-Galactonate (rxn21751; gapfilling)
NADP + L-Galactonate <=> NADPH + H+ + D-Galacturonate (rxn07491; gapfilling)
NADP + Xylitol <=> NADPH + H+ + alpha-D-Xylose (rxn15189; gapfilling)
NAD + alpha-D-Xylose <=> NADH + H+ + D-Xylonolactone (rxn15185; gapfilling)
NADP + Xylose <=> NADPH + H+ + D-Xylonolactone (rxn01042; conditional)
  requires: D-xylose 1-dehydrogenase (NADP+) (EC 1.1.1.179)
NAD + beta-D-Xylose <=> NADH + H+ + D-Xylonolactone (rxn15186; gapfilling)
NADP + alpha-D-Xylose <=> NADPH + H+ + D-Xylonolactone (rxn15187; gapfilling)
NADP + beta-D-Xylose <=> NADPH + H+ + D-Xylonolactone (rxn15188; gapfilling)
NADP + Xylitol <=> NADPH + H+ + beta-D-Xylose (rxn15190; gapfilling)
NAD + Xylitol <=> NADH + H+ + beta-D-Xylose (rxn16321; gapfilling)
NADP + Gulonate <=> NADPH + H+ + beta-D-Glucuronic acid (rxn15212; gapfilling)
ATP + beta-D-Glucuronic acid => ADP + H+ + 1-Phospho-alpha-D-glucuronate (rxn15209; gapfilling)
NAD + L-Lyxitol <=> NADH + H+ + beta-L-Arabinose (rxn15238; gapfilling)
NADP + L-Lyxitol <=> NADPH + H+ + beta-L-Arabinose (rxn15240; gapfilling)
NAD + L-Lyxitol <=> NADH + H+ + alpha-L-Arabinose (rxn15239; gapfilling)
NADP + L-Lyxitol <=> NADPH + H+ + alpha-L-Arabinose (rxn15241; gapfilling)
2 Cytochrome c3+ + Ribitol <=> 2 Cytochrome c2+ + alpha-D-Ribulose (rxn15275; gapfilling)
NAD + Ribitol <=> NADH + H+ + alpha-D-Ribulose (rxn15276; gapfilling)
NAD + D-Lyxitol <=> NADH + H+ + alpha-D-Ribulose (rxn15657; gapfilling)
NADP + D-Lyxitol <=> NADPH + H+ + alpha-D-Ribulose (rxn15661; gapfilling)
H2O => galacturonate (rxn15292; gapfilling)
H2O + Digalacturonate => 2 galacturonate (rxn15677; gapfilling)
NADP + L-Galactonate <=> NADPH + H+ + galacturonate (rxn15697; gapfilling)
NAD + Xylitol <=> NADH + H+ + Xylose (rxn16319; gapfilling)
NAD + Xylitol <=> NADH + H+ + alpha-D-Xylose (rxn16320; gapfilling)
H2O + NADP + 2,5-Dioxopentanoate => NADPH + 2-Oxoglutarate + 2 H+ (rxn00196; conditional)
  requires: 2-ketoglutaric semialdehyde dehydrogenase (EC 1.2.1.26) OR Ketoglutarate semialdehyde dehydrogenase (EC 1.2.1.26)
NAD + 3-Dehydro-L-gulonate <=> NADH + H+ + 2,3-Dioxo-L-gulonate (rxn01911; conditional)
  requires: 3-dehydro-L-gulonate 2-dehydrogenase (EC 1.1.1.130)
H2O + 2,3-Dioxo-L-gulonate <=> CO2 + L-Xylonate (rxn03111; conditional)
NADP + 3-Dehydro-L-gulonate <=> NADPH + H+ + 2,3-Dioxo-L-gulonate (rxn01912; conditional)
  requires: 3-dehydro-L-gulonate 2-dehydrogenase (EC 1.1.1.130)
H2O + 2,3-Dioxo-L-gulonate <=> CO2 + L-Lyxonate (rxn03274; conditional)
H+ + 3-keto-L-gulonate-6-phosphate => CO2 + L-Xylulose 5-phosphate (rxn04928; conditional)
  requires: 3-keto-L-gulonate-6-phosphate decarboxylase UlaD (EC 4.1.1.85) (L-ascorbate utilization protein D)
ATP + 3-Dehydro-L-gulonate <=> ADP + H+ + 3-keto-L-gulonate-6-phosphate (rxn04930; conditional)
  requires: L-xylulokinase (EC 2.7.1.53)
NADPH + H+ + L-Glycerose <=> NADP + Glycerol (rxn09954; gapfilling)
H2O + Glucuronide => Alcohol + beta-D-Glucuronic acid (rxn15210; gapfilling)
2-Dehydro-3-deoxy-D-pentonate => H2O + 2,5-Dioxopentanoate (rxn16048; gapfilling)
L-Galactonate => H2O + 2-keto-3-deoxy-L-galactonate (rxn21749; gapfilling)
2-keto-3-deoxy-L-galactonate <=> Pyruvate + L-Glycerose (rxn21750; gapfilling)

Name of this pathway: Pentose and glucuronate interconversions